Rbck1 (MGI:MGI:1344372)
Organism: Mus musculus
Type: Gene Ontology causal activity model

Annotated activities:
- Rbck1 acts causally upstream of or within positive regulation of extrinsic apoptotic signaling pathway [mutant phenotype: PMID 19136968]
- Rbck1 acts causally upstream of or within negative regulation of necroptotic process [genetic interaction: PMID 22089168]